Pathway figure: Vitamin K-Dependent Protein Activation: Normal Gamma-Glutamyl Carboxylation and Disruption in Disease
Paper: Vitamin K-Dependent Protein Activation: Normal Gamma-Glutamyl Carboxylation and Disruption in Disease. Kathleen L. Berkner, et al. Int J Mol Sci. 2022 May;23(10):5759. PMC9146348, F4

Caption: VKORC1 reduces vitamin K epoxide, and is inhibited by warfarin. (A) VKORC1 reduces vitamin K through an electron (e−) relay pathway. Redox protein generates thiols in VKORC1 located in the endoplasmic reticulum, which in turn generate membrane-embedded thiols that reduce vitamin K. (B) VKORC1 reduction of vitamin K epoxide (KO) to the vitamin K hydroquinone (KH2) carboxylase cofactor occurs in two reactions that involve a vitamin K quinone (K) intermediate. VKORC1 exists as a dimer [], which can explain how VKORC1 performs both reactions. (C) Sequestration of the K intermediate may increase the efficiency of VKD protein carboxylation []. One monomer converts KO to the K intermediate, which is then repositioned for further reduction to KH2 by the second monomer. Warfarin uncouples the two VKORC1 reactions [], which alters full reduction by inhibiting the K to KH2 reaction much more strongly that the KO to K reaction. Full reduction during warfarin therapy may therefore result from a second reductase cooperating with VKORC1 to generate the KH2 carboxylase cofactor.
